MNXR121302: (aminoalkyl)phosphonate N-acetyltransferase

Reaction: acetyl-CoA + (3-aminopropyl)phosphonic acid = (2-acetamidopropyl)phosphonate + H(+) + CoA
Mass and charge balanced.
Compounds:
- acetyl-CoA (MNXM1104266; chebi:57288), C23H34N7O17P3S, charge -4, SMILES CC(=O)SCCNC(=O)CCNC(=O)[C@H](O)C(C)(C)COP(=O)([O-])OP(=O)([O-])OC[C@H]1O[C@@H](N2C=NC3=C2N=CN=C3N)[C@H](O)[C@@H]1OP(=O)([O-])[O-]
- (3-aminopropyl)phosphonic acid (MNXM36336; chebi:142993), C3H10NO3P, charge 0, SMILES NCCCP(=O)(O)O
- (2-acetamidopropyl)phosphonate (MNXM165267; metacycM:CPD-19244), C5H11NO4P, charge -1, SMILES CC(=O)NCCCP(=O)([O-])O
- H(+) (MNXM1; mnx:PROTON), H, charge 1, SMILES [H+]
- CoA (MNXM727276; chebi:57287), C21H32N7O16P3S, charge -4, SMILES CC(C)(COP(=O)([O-])OP(=O)([O-])OC[C@H]1O[C@@H](N2C=NC3=C2N=CN=C3N)[C@H](O)[C@@H]1OP(=O)([O-])[O-])[C@@H](O)C(=O)NCCC(=O)NCCS
EC numbers: 2.3.1.280 ((aminoalkyl)phosphonate N-acetyltransferase)

The same reaction in each source database:
- MetaCyc RXN-17963: (3-aminopropyl)phosphonate + acetyl-CoA => (2-acetamidopropyl)phosphonate + coenzyme A + H+
- ModelSEED rxn43654: Acetyl-CoA + 3-APPn = CoA + H+ + (2-acetamidopropyl)phosphonate
